Equation: 7-phospho-2-dehydro-3-deoxy-D-arabino-heptonate = 3-dehydroquinate + phosphate
Left side:
- 7-phospho-2-dehydro-3-deoxy-D-arabino-heptonate: CHEBI:58394; formula C7H10O10P, charge -3; SMILES O=C([O-])C(=O)C[C@@H](O)[C@H](O)[C@H](O)COP(=O)([O-])[O-]
Right side:
- 3-dehydroquinate: CHEBI:32364; formula C7H9O6, charge -1; SMILES O=C1C[C@@](O)(C(=O)[O-])C[C@@H](O)[C@@H]1O
- phosphate [hydrogenphosphate]: CHEBI:43474; formula HO4P, charge -2; SMILES O=P([O-])([O-])O
Reaction SMILES (left to right): O=C([O-])C(=O)C[C@@H](O)[C@H](O)[C@H](O)COP(=O)([O-])[O-]>>O=C1C[C@@](O)(C(=O)[O-])C[C@@H](O)[C@@H]1O.O=P([O-])([O-])O
Status: approved, chemically balanced.

Enzymes curated in Swiss-Prot (589 proteins, 587 organisms):
- Actinidia chinensis var. chinensis (Chinese soft-hair kiwi): DHQS (U3KRF2; experimental; PMID:23916589)
- Escherichia coli (strain K12): aroB (P07639; experimental; PMID:2514789)
- Helicobacter pylori (strain ATCC 700392 / 26695) (Campylobacter pylori): aroB (P56081; experimental; PMID:18503755)
- Acaryochloris marina (strain MBIC 11017): aroB (B0CBS9; by sequence model)
- Acetivibrio thermocellus (strain ATCC 27405 / DSM 1237 / JCM 9322 / NBRC 103400 / NCIMB 10682 / NRRL B-4536 / VPI 7372) (Clostridium thermocellum): aroB (A3DDJ2; by sequence model)
- Acidithiobacillus ferrooxidans (strain ATCC 23270 / DSM 14882 / CIP 104768 / NCIMB 8455) (Ferrobacillus ferrooxidans (strain ATCC 23270)): aroB (B7J629; by sequence model)
- Acidithiobacillus ferrooxidans (strain ATCC 53993 / BNL-5-31) (Leptospirillum ferrooxidans (ATCC 53993)): aroB (B5EP40; by sequence model)
- Acidobacterium capsulatum (strain ATCC 51196 / DSM 11244 / BCRC 80197 / JCM 7670 / NBRC 15755 / NCIMB 13165 / 161): aroB (C1F548; by sequence model)
- Acinetobacter baumannii (strain AB0057): aroB (B7IAV6; by sequence model)
- Acinetobacter baumannii (strain AB307-0294): aroB (B7GVP5; by sequence model)
- Acinetobacter baumannii (strain ACICU): aroB (B2I0J2; by sequence model)
- Acinetobacter baumannii (strain ATCC 17978 / DSM 105126 / CIP 53.77 / LMG 1025 / NCDC KC755 / 5377): aroB (A3M9I8; by sequence model)
- Acinetobacter baumannii (strain AYE): aroB (B0V8M9; by sequence model)
- Acinetobacter baumannii (strain SDF): aroB (B0VQ34; by sequence model)
- Acinetobacter baylyi (strain ATCC 33305 / BD413 / ADP1): aroB (Q6F7E5; by sequence model)
- Actinobacillus pleuropneumoniae serotype 5b (strain L20): aroB (A3MYR5; by sequence model)
- Actinobacillus pleuropneumoniae serotype 7 (strain AP76): aroB (B3H035; by sequence model)
- Actinobacillus succinogenes (strain ATCC 55618 / DSM 22257 / CCUG 43843 / 130Z): aroB (A6VKZ5; by sequence model)
- Aeromonas hydrophila subsp. hydrophila (strain ATCC 7966 / DSM 30187 / BCRC 13018 / CCUG 14551 / JCM 1027 / KCTC 2358 / NCIMB 9240 / NCTC 8049): aroB (A0KN28; by sequence model)
- Aeromonas salmonicida (strain A449): aroB (A4SK25; by sequence model)
- Aeropyrum pernix (strain ATCC 700893 / DSM 11879 / JCM 9820 / NBRC 100138 / K1): aroB (Q9YEJ9; by similarity)
- Agrobacterium fabrum (strain C58 / ATCC 33970) (Agrobacterium tumefaciens (strain C58)): aroB (Q8U9V0; by sequence model)
- Ajellomyces capsulatus (strain G186AR / H82 / ATCC MYA-2454 / RMSCC 2432) (Darling's disease fungus) (Histoplasma capsulatum): HCBG_03893 (C0NL63; by sequence model)
- Ajellomyces capsulatus (strain H143) (Darling's disease fungus) (Histoplasma capsulatum): HCDG_03716 (C6HCG7; by sequence model)
- Ajellomyces dermatitidis (strain ER-3 / ATCC MYA-2586) (Blastomyces dermatitidis): BDCG_01028 (C5G8R4; by sequence model)
- Aliivibrio fischeri (strain ATCC 700601 / ES114) (Vibrio fischeri): aroB (Q5E2G0; by sequence model)
- Aliivibrio fischeri (strain MJ11) (Vibrio fischeri): aroB (B5FBN1; by sequence model)
- Aliivibrio salmonicida (strain LFI1238) (Vibrio salmonicida (strain LFI1238)): aroB (B6EM44; by sequence model)
- Alkaliphilus metalliredigens (strain QYMF): aroB (A6TL07; by sequence model)
- Alkaliphilus oremlandii (strain OhILAs) (Clostridium oremlandii (strain OhILAs)): aroB (A8MH15; by sequence model)
- Arabidopsis thaliana (Mouse-ear cress): DHQS (Q8VYV7)
- Aromatoleum aromaticum (strain DSM 19018 / LMG 30748 / EbN1) (Azoarcus sp. (strain EbN1)): aroB (Q5P5P3; by sequence model)
- Arthrobacter sp. (strain FB24): aroB (A0JX82; by sequence model)
- Arthroderma otae (strain ATCC MYA-4605 / CBS 113480) (Microsporum canis): MCYG_04845 (C5FQ73; by sequence model)
- Aspergillus clavatus (strain ATCC 1007 / CBS 513.65 / DSM 816 / NCTC 3887 / NRRL 1 / QM 1276 / 107): aroM (A1CP85; by sequence model)
- Aspergillus fischeri (strain ATCC 1020 / DSM 3700 / CBS 544.65 / FGSC A1164 / JCM 1740 / NRRL 181 / WB 181) (Neosartorya fischeri): aroM (A1D244; by sequence model)
- Aspergillus flavus (strain ATCC 200026 / FGSC A1120 / IAM 13836 / NRRL 3357 / JCM 12722 / SRRC 167): aroM (B8N4Q9; by sequence model)
- Aspergillus fumigatus (strain ATCC MYA-4609 / CBS 101355 / FGSC A1100 / Af293) (Neosartorya fumigata): aroM (Q4WS76; by sequence model)
- Aspergillus fumigatus (strain CBS 144.89 / FGSC A1163 / CEA10) (Neosartorya fumigata): aroM (B0XRM8; by sequence model)
- Aspergillus nidulans (strain FGSC A4 / ATCC 38163 / CBS 112.46 / NRRL 194 / M139) (Emericella nidulans): aromA (P07547; by sequence model)
- Aspergillus oryzae (strain ATCC 42149 / RIB 40) (Yellow koji mold): aroM (Q2UCP6; by sequence model)
- Aspergillus terreus (strain NIH 2624 / FGSC A1156): aroM (Q0D0F3; by sequence model)
- Azoarcus olearius: aroB (A1KBQ4; by sequence model)
- Azotobacter vinelandii (strain DJ / ATCC BAA-1303): aroB (C1DHQ5; by sequence model)
- Bacillus anthracis: aroB (Q81SV6; by sequence model)
- Bacillus anthracis (strain A0248): aroB (C3P5A4; by sequence model)
- Bacillus anthracis (strain CDC 684 / NRRL 3495): aroB (C3L8S2; by sequence model)
- Bacillus cereus (strain 03BB102): aroB (C1EN14; by sequence model)
- Bacillus cereus (strain AH187): aroB (B7HL27; by sequence model)
- Bacillus cereus (strain AH820): aroB (B7JH02; by sequence model)
- Bacillus cereus (strain ATCC 10987 / NRS 248): aroB (Q73AX8; by sequence model)
- Bacillus cereus (strain ATCC 14579 / DSM 31 / CCUG 7414 / JCM 2152 / NBRC 15305 / NCIMB 9373 / NCTC 2599 / NRRL B-3711): aroB (Q81FQ2; by sequence model)
- Bacillus cereus (strain B4264): aroB (B7HHS1; by sequence model)
- Bacillus cereus (strain G9842): aroB (B7IP95; by sequence model)
- Bacillus cereus (strain Q1): aroB (B9IVN9; by sequence model)
- Bacillus cereus (strain ZK / E33L): aroB (Q63DL5; by sequence model)
- Bacillus cytotoxicus (strain DSM 22905 / CIP 110041 / 391-98 / NVH 391-98): aroB (A7GN54; by sequence model)
- Bacillus licheniformis (strain ATCC 14580 / DSM 13 / JCM 2505 / CCUG 7422 / NBRC 12200 / NCIMB 9375 / NCTC 10341 / NRRL NRS-1264 / Gibson 46): aroB (Q65I29; by sequence model)
- Bacillus mycoides (strain KBAB4) (Bacillus weihenstephanensis): aroB (A9VMC6; by sequence model)
- Bacillus pumilus (strain SAFR-032): aroB (A8FEK4; by sequence model)
- Bacillus subtilis (strain 168): aroB (P31102; by sequence model)
- Bacillus thuringiensis (strain Al Hakam): aroB (A0RBX1; by sequence model)
- Bacillus thuringiensis subsp. konkukian (strain 97-27): aroB (Q6HL38; by sequence model)
- Bacillus velezensis (strain DSM 23117 / BGSC 10A6 / LMG 26770 / FZB42) (Bacillus amyloliquefaciens subsp. plantarum): aroB (A7Z622; by sequence model)
- Bartonella bacilliformis (strain ATCC 35685 / KC583 / Herrer 020/F12,63): aroB (A1UQX3; by sequence model)
- Bartonella henselae (strain ATCC 49882 / DSM 28221 / CCUG 30454 / Houston 1) (Rochalimaea henselae): aroB (Q6G1N8; by sequence model)
- Bartonella quintana (strain Toulouse) (Rochalimaea quintana): aroB (Q6G1H4; by sequence model)
- Bartonella tribocorum (strain DSM 28219 / CCUG 45778 / CIP 105476 / IBS 506): aroB (A9IZS4; by sequence model)
- Baumannia cicadellinicola subsp. Homalodisca coagulata: aroB (Q1LU62; by sequence model)
- Bifidobacterium longum (strain NCC 2705): aroB (Q8G5X4)
- Blastomyces gilchristii (strain SLH14081) (Blastomyces dermatitidis): BDBG_02999 (C5JKE6; by sequence model)
- Blochmanniella floridana: aroB (Q7VRN3; by sequence model)
- Blochmanniella pennsylvanica (strain BPEN): aroB (Q492A5; by sequence model)
- Bordetella bronchiseptica (strain ATCC BAA-588 / NCTC 13252 / RB50) (Alcaligenes bronchisepticus): aroB (Q7WR84; by sequence model)
- Bordetella parapertussis (strain 12822 / ATCC BAA-587 / NCTC 13253): aroB (Q7W2B6; by sequence model)
- Bordetella pertussis (strain Tohama I / ATCC BAA-589 / NCTC 13251): aroB (Q7VT93; by sequence model)
- Bradyrhizobium diazoefficiens (strain JCM 10833 / BCRC 13528 / IAM 13628 / NBRC 14792 / USDA 110): aroB (Q89XW8; by sequence model)
- Bradyrhizobium sp. (strain BTAi1 / ATCC BAA-1182): aroB (A5ETC5; by sequence model)
- Brucella abortus (strain 2308): aroB (Q2YR43; by sequence model)
- Brucella abortus biovar 1 (strain 9-941): aroB (Q57AM9; by sequence model)
- Brucella anthropi (strain ATCC 49188 / DSM 6882 / CCUG 24695 / JCM 21032 / LMG 3331 / NBRC 15819 / NCTC 12168 / Alc 37) (Ochrobactrum anthropi): aroB (A6WXC7; by sequence model)
- Brucella canis (strain ATCC 23365 / NCTC 10854 / RM-666): aroB (A9M9B3; by sequence model)
- Brucella melitensis biotype 1 (strain ATCC 23456 / CCUG 17765 / NCTC 10094 / 16M): aroB (P63615; by sequence model)
- Brucella melitensis biotype 2 (strain ATCC 23457): aroB (C0RFR9; by sequence model)
- Brucella ovis (strain ATCC 25840 / 63/290 / NCTC 10512): aroB (A5VSZ3; by sequence model)
- Brucella suis (strain ATCC 23445 / NCTC 10510): aroB (B0CJD0; by sequence model)
- Brucella suis biovar 1 (strain 1330): aroB (P63616; by sequence model)
- Buchnera aphidicola subsp. Acyrthosiphon pisum (strain APS) (Acyrthosiphon pisum symbiotic bacterium): aroB (P57604; by sequence model)
- Buchnera aphidicola subsp. Baizongia pistaciae (strain Bp): aroB (P59487; by sequence model)
- Buchnera aphidicola subsp. Cinara cedri (strain Cc): aroB (Q056Z3; by sequence model)
- Buchnera aphidicola subsp. Schizaphis graminum (strain Sg): aroB (Q8K939; by sequence model)
- Burkholderia ambifaria (strain ATCC BAA-244 / DSM 16087 / CCUG 44356 / LMG 19182 / AMMD) (Burkholderia cepacia (strain AMMD)): aroB (Q0BJ01; by sequence model)
- Burkholderia ambifaria (strain MC40-6): aroB (B1YRS4; by sequence model)
- Burkholderia cenocepacia (strain ATCC BAA-245 / DSM 16553 / LMG 16656 / NCTC 13227 / J2315 / CF5610) (Burkholderia cepacia (strain J2315)): aroB (B4E603; by sequence model)
- Burkholderia cenocepacia (strain HI2424): aroB (A0K3S0; by sequence model)
- Burkholderia lata (strain ATCC 17760 / DSM 23089 / LMG 22485 / NCIMB 9086 / R18194 / 383): aroB (Q39KC4; by sequence model)
- Burkholderia mallei (strain ATCC 23344): aroB (Q62GB0; by sequence model)
- Burkholderia mallei (strain NCTC 10229): aroB (A2S718; by sequence model)
- Burkholderia mallei (strain NCTC 10247): aroB (A3MPY1; by sequence model)
- Burkholderia mallei (strain SAVP1): aroB (A1V8D7; by sequence model)
- Burkholderia multivorans (strain ATCC 17616 / 249): aroB (A9ADP0; by sequence model)
- Burkholderia orbicola (strain AU 1054): aroB (Q1BRZ3; by sequence model)
- Burkholderia orbicola (strain MC0-3): aroB (B1JU67; by sequence model)
- Burkholderia pseudomallei (strain 1106a): aroB (A3P066; by sequence model)
- Burkholderia pseudomallei (strain 1710b): aroB (Q3JMW1; by sequence model)
- Burkholderia pseudomallei (strain 668): aroB (A3NED2; by sequence model)
- Burkholderia pseudomallei (strain K96243): aroB (Q63Q57; by sequence model)
- Burkholderia vietnamiensis (strain G4 / LMG 22486) (Burkholderia cepacia (strain R1808)): aroB (A4JAT5; by sequence model)
- Caldanaerobacter subterraneus subsp. tengcongensis (strain DSM 15242 / JCM 11007 / NBRC 100824 / MB4) (Thermoanaerobacter tengcongensis): aroB (Q8RB14; by sequence model)
- Campylobacter concisus (strain 13826): aroB (A7ZD95; by sequence model)
- Campylobacter curvus (strain 525.92): aroB (A7GYE1; by sequence model)
- Campylobacter fetus subsp. fetus (strain 82-40): aroB (A0RP96; by sequence model)
- Campylobacter hominis (strain ATCC BAA-381 / DSM 21671 / CCUG 45161 / LMG 19568 / NCTC 13146 / CH001A): aroB (A7I291; by sequence model)
- Campylobacter jejuni (strain RM1221): aroB (Q5HUF4; by sequence model)
- Campylobacter jejuni subsp. doylei (strain ATCC BAA-1458 / RM4099 / 269.97): aroB (A7H333; by sequence model)
- Campylobacter jejuni subsp. jejuni serotype O:2 (strain ATCC 700819 / NCTC 11168): aroB (Q9PNT2; by sequence model)
- Campylobacter jejuni subsp. jejuni serotype O:23/36 (strain 81-176): aroB (A1VZZ6; by sequence model)
- Campylobacter jejuni subsp. jejuni serotype O:6 (strain 81116 / NCTC 11828): aroB (A8FM57; by sequence model)
- Campylobacter lari (strain RM2100 / D67 / ATCC BAA-1060): aroB (B9KG40; by sequence model)
- Candida albicans (strain SC5314 / ATCC MYA-2876) (Yeast): ARO1 (Q5AME2; by sequence model)
- Candida dubliniensis (strain CD36 / ATCC MYA-646 / CBS 7987 / NCPF 3949 / NRRL Y-17841) (Yeast): ARO1 (B9WFG1; by sequence model)
- Candida glabrata (strain ATCC 2001 / BCRC 20586 / JCM 3761 / NBRC 0622 / NRRL Y-65 / CBS 138) (Yeast) (Nakaseomyces glabratus): ARO1 (Q6FIV4; by sequence model)
- Candida tropicalis (strain ATCC MYA-3404 / T1) (Yeast): ARO1 (C5M1X2; by sequence model)
- Caulobacter sp. (strain K31): aroB (B0T8F3; by sequence model)
- Caulobacter vibrioides (strain ATCC 19089 / CIP 103742 / CB 15) (Caulobacter crescentus): aroB (Q9A434; by sequence model)
- Caulobacter vibrioides (strain NA1000 / CB15N) (Caulobacter crescentus): aroB (B8H332; by sequence model)
- Cereibacter sphaeroides (strain ATCC 17023 / DSM 158 / JCM 6121 / CCUG 31486 / LMG 2827 / NBRC 12203 / NCIMB 8253 / ATH 2.4.1.) (Rhodobacter sphaeroides): aroB (Q3J2J0; by sequence model)
- Cereibacter sphaeroides (strain ATCC 17025 / ATH 2.4.3) (Rhodobacter sphaeroides): aroB (A4WSQ8; by sequence model)
- Cereibacter sphaeroides (strain ATCC 17029 / ATH 2.4.9) (Rhodobacter sphaeroides): aroB (A3PJS2; by sequence model)
- Cereibacter sphaeroides (strain KD131 / KCTC 12085) (Rhodobacter sphaeroides): aroB (B9KSJ9; by sequence model)
- Chlamydia abortus (strain DSM 27085 / S26/3) (Chlamydophila abortus): aroB (Q5L5F1; by similarity)
- Chlamydia caviae (strain ATCC VR-813 / DSM 19441 / 03DC25 / GPIC) (Chlamydophila caviae): aroB (Q822F7; by similarity)
- Chlamydia felis (strain Fe/C-56) (Chlamydophila felis): aroB (Q255H6; by similarity)
- Chlamydia muridarum (strain MoPn / Nigg): aroB (Q9PK25; by similarity)
- Chlamydia pneumoniae (Chlamydophila pneumoniae): aroB (Q9Z6M3; by similarity)
- Chlamydia trachomatis serovar A (strain ATCC VR-571B / DSM 19440 / HAR-13): aroB (Q3KLY7; by similarity)
- Chlamydia trachomatis serovar D (strain ATCC VR-885 / DSM 19411 / UW-3/Cx): aroB (O84374; by similarity)
- Chlamydia trachomatis serovar L2 (strain ATCC VR-902B / DSM 19102 / 434/Bu): aroB (B0B7T8; by similarity)
- Chlamydia trachomatis serovar L2b (strain UCH-1/proctitis): aroB (B0BC03; by similarity)
- Chlorobaculum parvum (strain DSM 263 / NCIMB 8327) (Chlorobium vibrioforme subsp. thiosulfatophilum): aroB (B3QMM2; by sequence model)
- Chlorobaculum tepidum (strain ATCC 49652 / DSM 12025 / NBRC 103806 / TLS) (Chlorobium tepidum): aroB (Q8KCK9; by sequence model)
- Chlorobium chlorochromatii (strain CaD3): aroB (Q3AR94; by sequence model)
- Chlorobium luteolum (strain DSM 273 / BCRC 81028 / 2530) (Pelodictyon luteolum): aroB (Q3B315; by sequence model)
- Chromobacterium violaceum (strain ATCC 12472 / DSM 30191 / JCM 1249 / CCUG 213 / NBRC 12614 / NCIMB 9131 / NCTC 9757 / MK): aroB (Q7NZU4; by sequence model)
- Citrifermentans bemidjiense (strain ATCC BAA-1014 / DSM 16622 / JCM 12645 / Bem) (Geobacter bemidjiensis): aroB (B5E8I9; by sequence model)
- Citrobacter koseri (strain ATCC BAA-895 / CDC 4225-83 / SGSC4696): aroB (A8AQU3; by sequence model)
- Clavispora lusitaniae (strain ATCC 42720) (Yeast) (Candida lusitaniae): ARO1 (C4Y9D5; by sequence model)
- Clostridium acetobutylicum (strain ATCC 824 / DSM 792 / JCM 1419 / IAM 19013 / LMG 5710 / NBRC 13948 / NRRL B-527 / VKM B-1787 / 2291 / W): aroB (Q97KM3; by sequence model)
- Clostridium beijerinckii (strain ATCC 51743 / NCIMB 8052) (Clostridium acetobutylicum): aroB (A6M255; by sequence model)
- Clostridium botulinum (strain Alaska E43 / Type E3): aroB (B2UYK8; by sequence model)
- Clostridium kluyveri (strain ATCC 8527 / DSM 555 / NBRC 12016 / NCIMB 10680 / K1): aroB (A5N6A8; by sequence model)
- Clostridium perfringens (strain 13 / Type A): aroB (Q8XMJ3; by sequence model)
- Clostridium perfringens (strain ATCC 13124 / DSM 756 / JCM 1290 / NCIMB 6125 / NCTC 8237 / Type A): aroB (Q0TTA0; by sequence model)
- Clostridium perfringens (strain SM101 / Type A): aroB (Q0SV35; by sequence model)
- Clostridium tetani (strain Massachusetts / E88): aroB (Q894C9; by sequence model)
- Coccidioides posadasii (strain C735) (Valley fever fungus): CPC735_008210 (C5PA86; by sequence model)
- Colwellia psychrerythraea (strain 34H / ATCC BAA-681) (Vibrio psychroerythus): aroB (Q489N3; by sequence model)
- Coprinopsis cinerea (strain Okayama-7 / 130 / ATCC MYA-4618 / FGSC 9003) (Inky cap fungus) (Hormographiella aspergillata): CC1G_09809 (A8NMB4; by sequence model)
- Corynebacterium diphtheriae (strain ATCC 700971 / NCTC 13129 / Biotype gravis): aroB (Q6NH04; by sequence model)
- Corynebacterium efficiens (strain DSM 44549 / YS-314 / AJ 12310 / JCM 11189 / NBRC 100395): aroB (Q8FT31; by sequence model)
- Corynebacterium glutamicum (strain ATCC 13032 / DSM 20300 / JCM 1318 / BCRC 11384 / CCUG 27702 / LMG 3730 / NBRC 12168 / NCIMB 10025 / NRRL B-2784 / 534): aroB (Q9X5D2; by sequence model)
- Corynebacterium glutamicum (strain R): aroB (A4QEJ6; by sequence model)
- Corynebacterium jeikeium (strain K411): aroB (Q4JVG2; by sequence model)
- Corynebacterium pseudotuberculosis (strain C231): aroB (P96749; by sequence model)
- Coxiella burnetii (strain CbuG_Q212) (Coxiella burnetii (strain Q212)): aroB (B6J3I1; by sequence model)
- Coxiella burnetii (strain CbuK_Q154) (Coxiella burnetii (strain Q154)): aroB (B6J4A4; by sequence model)
- Coxiella burnetii (strain Dugway 5J108-111): aroB (A9KBB1; by sequence model)
- Coxiella burnetii (strain RSA 331 / Henzerling II): aroB (A9NB81; by sequence model)
- Coxiella burnetii (strain RSA 493 / Nine Mile phase I): aroB (Q83AJ2; by sequence model)
- Crocosphaera subtropica (strain ATCC 51142 / BH68) (Cyanothece sp. (strain ATCC 51142)): aroB (B1WUD4; by sequence model)
- Cronobacter sakazakii (strain ATCC BAA-894) (Enterobacter sakazakii): aroB (A7MKL4; by sequence model)
- Cryptococcus deneoformans (strain B-3501A) (Cryptococcus neoformans var. neoformans serotype D): CNBB3730 (P0CM23; by sequence model)
- Cryptococcus deneoformans (strain JEC21 / ATCC MYA-565) (Cryptococcus neoformans var. neoformans serotype D): CNB01990 (P0CM22; by sequence model)
- Cupriavidus metallidurans (strain ATCC 43123 / DSM 2839 / NBRC 102507 / CH34) (Ralstonia metallidurans): aroB (Q1LI88; by sequence model)
- Cupriavidus necator (strain ATCC 17699 / DSM 428 / KCTC 22496 / NCIMB 10442 / H16 / Stanier 337) (Ralstonia eutropha): aroB (Q0K669; by sequence model)
- Cupriavidus pinatubonensis (strain JMP 134 / LMG 1197) (Cupriavidus necator (strain JMP 134)): aroB (Q46WJ4; by sequence model)
- Cupriavidus taiwanensis (strain DSM 17343 / BCRC 17206 / CCUG 44338 / CIP 107171 / LMG 19424 / R1) (Ralstonia taiwanensis (strain LMG 19424)): aroB (B3R7B8; by sequence model)
- Cutibacterium acnes (strain DSM 16379 / KPA171202) (Propionibacterium acnes): aroB (Q6A8I2; by sequence model)
- Cyanothece sp. (strain PCC 7425 / ATCC 29141): aroB (B8HRK7; by sequence model)
- Dechloromonas aromatica (strain RCB): aroB (Q47JK6; by sequence model)
- Dehalococcoides mccartyi (strain ATCC BAA-2100 / JCM 16839 / KCTC 5957 / BAV1): aroB (A5FRZ7; by sequence model)
- Dehalococcoides mccartyi (strain ATCC BAA-2266 / KCTC 15142 / 195) (Dehalococcoides ethenogenes (strain 195)): aroB (Q3Z988; by sequence model)
- Dehalococcoides mccartyi (strain CBDB1): aroB (Q3ZZN1; by sequence model)
- Deinococcus geothermalis (strain DSM 11300 / CIP 105573 / AG-3a): aroB (Q1IXK7; by sequence model)
- Desulforamulus reducens (strain ATCC BAA-1160 / DSM 100696 / MI-1) (Desulfotomaculum reducens): aroB (A4J3A3; by sequence model)
- Dichelobacter nodosus (strain VCS1703A): aroB (A5EXS0; by sequence model)
- Dictyoglomus thermophilum (strain ATCC 35947 / DSM 3960 / H-6-12): aroB (B5YE18; by sequence model)
- Dictyoglomus turgidum (strain DSM 6724 / Z-1310): aroB (B8E259; by sequence model)
- Ectopseudomonas mendocina (strain ymp) (Pseudomonas mendocina): aroB (A4XPQ2; by sequence model)
- Edwardsiella ictaluri (strain 93-146): aroB (C5BGQ4; by sequence model)
- Endomicrobium trichonymphae: aroB (B1GZJ4; by sequence model)
- Enterobacter sp. (strain 638): aroB (A4WFH7; by sequence model)
- Enterococcus faecalis (strain ATCC 47077 / OG1RF): aroB (F2MTI0; by sequence model)
- Enterococcus faecalis (strain ATCC 700802 / V583): aroB (P0DH71; by sequence model)
- Eremothecium gossypii (strain ATCC 10895 / CBS 109.51 / FGSC 9923 / NRRL Y-1056) (Yeast) (Ashbya gossypii): ARO1 (Q74ZZ1; by sequence model)
- Erwinia tasmaniensis (strain DSM 17950 / CFBP 7177 / CIP 109463 / NCPPB 4357 / Et1/99): aroB (B2VJW7; by sequence model)
- Escherichia coli (strain 55989 / EAEC): aroB (B7L4R5; by sequence model)
- Escherichia coli (strain ATCC 8739 / DSM 1576 / NBRC 3972 / NCIMB 8545 / WDCM 00012 / Crooks): aroB (B1IP76; by sequence model)
- Escherichia coli (strain K12 / DH10B): aroB (B1X736; by sequence model)
- Escherichia coli (strain K12 / MC4100 / BW2952): aroB (C4ZUP4; by sequence model)
- Escherichia coli (strain SE11): aroB (B6I2U7; by sequence model)
- Escherichia coli (strain SMS-3-5 / SECEC): aroB (B1LHI4; by sequence model)
- Escherichia coli (strain UTI89 / UPEC): aroB (Q1R5P8; by sequence model)
- Escherichia coli O127:H6 (strain E2348/69 / EPEC): aroB (B7UK94; by sequence model)
- Escherichia coli O139:H28 (strain E24377A / ETEC): aroB (A7ZSR4; by sequence model)
- Escherichia coli O157:H7: aroB (Q8X824; by sequence model)
- Escherichia coli O157:H7 (strain EC4115 / EHEC): aroB (B5YTT8; by sequence model)
- Escherichia coli O17:K52:H18 (strain UMN026 / ExPEC): aroB (B7NDZ3; by sequence model)
- Escherichia coli O1:K1 / APEC: aroB (A1AGR6; by sequence model)
- Escherichia coli O45:K1 (strain S88 / ExPEC): aroB (B7MD00; by sequence model)
- Escherichia coli O6:H1 (strain CFT073 / ATCC 700928 / UPEC): aroB (Q8FCV7; by sequence model)
- Escherichia coli O6:K15:H31 (strain 536 / UPEC): aroB (Q0TC78; by sequence model)
- Escherichia coli O7:K1 (strain IAI39 / ExPEC): aroB (B7NMF2; by sequence model)
- Escherichia coli O8 (strain IAI1): aroB (B7M1U1; by sequence model)
- Escherichia coli O81 (strain ED1a): aroB (B7N1G6; by sequence model)
- Escherichia coli O9:H4 (strain HS): aroB (A8A5J6; by sequence model)
- Escherichia fergusonii (strain ATCC 35469 / DSM 13698 / CCUG 18766 / IAM 14443 / JCM 21226 / LMG 7866 / NBRC 102419 / NCTC 12128 / CDC 0568-73): aroB (B7LS90; by sequence model)
- Exiguobacterium artemiae (strain DSM 17290 / CCUG 55495 / CIP 109462 / JCM 13490 / 255-15) (Exiguobacterium sibiricum): aroB (B1YI19; by sequence model)
- Exiguobacterium sp. (strain ATCC BAA-1283 / AT1b): aroB (C4L6N4; by sequence model)
- Francisella tularensis subsp. holarctica (strain FTNF002-00 / FTA): aroB (A7NBH0; by sequence model)
- Francisella tularensis subsp. holarctica (strain LVS): aroB (Q2A418; by sequence model)
- Francisella tularensis subsp. holarctica (strain OSU18): aroB (Q0BMF4; by sequence model)
- Francisella tularensis subsp. mediasiatica (strain FSC147): aroB (B2SGC9; by sequence model)
- Francisella tularensis subsp. novicida (strain ATCC 15482 / CCUG 33449 / U112): aroB (A0Q706; by sequence model)
- Francisella tularensis subsp. tularensis (strain FSC 198): aroB (Q14H73; by sequence model)
- Francisella tularensis subsp. tularensis (strain SCHU S4 / Schu 4): aroB (Q5NFS1; by sequence model)
- Francisella tularensis subsp. tularensis (strain WY96-3418): aroB (A4IYI9; by sequence model)
- Fusarium vanettenii (strain ATCC MYA-4622 / CBS 123669 / FGSC 9596 / NRRL 45880 / 77-13-4) (Fusarium solani subsp. pisi): NECHADRAFT_47780 (C7YZ74; by sequence model)
- Fusobacterium nucleatum subsp. nucleatum (strain ATCC 25586 / DSM 15643 / BCRC 10681 / CIP 101130 / JCM 8532 / KCTC 2640 / LMG 13131 / VPI 4355): aroB (Q8RF47)
- Geobacillus kaustophilus (strain HTA426): aroB (Q5KXU5; by sequence model)
- Geobacillus sp. (strain WCH70): aroB (C5D3E0; by sequence model)
- Geobacillus thermodenitrificans (strain NG80-2): aroB (A4IQ88; by sequence model)
- Geobacter metallireducens (strain ATCC 53774 / DSM 7210 / GS-15): aroB (Q39X04; by sequence model)
- Geobacter sp. (strain M21): aroB (C6E0S2; by sequence model)
- Geobacter sulfurreducens (strain ATCC 51573 / DSM 12127 / PCA): aroB (Q74BL6; by sequence model)
- Geotalea uraniireducens (strain Rf4) (Geobacter uraniireducens): aroB (A5GF05; by sequence model)
- Gloeobacter violaceus (strain ATCC 29082 / PCC 7421): aroB (Q7NHM2; by sequence model)
- Gloeothece citriformis (strain PCC 7424) (Cyanothece sp. (strain PCC 7424)): aroB (B7KJH2; by sequence model)
- Haemophilus ducreyi (strain 35000HP / ATCC 700724): aroB (Q7VNR5; by sequence model)
- Haemophilus influenzae (strain 86-028NP): aroB (Q4QNY2; by sequence model)
- Haemophilus influenzae (strain ATCC 51907 / DSM 11121 / KW20 / Rd): aroB (P43879; by sequence model)
- Haemophilus influenzae (strain PittEE): aroB (A5UAU8; by sequence model)
- Haemophilus influenzae (strain PittGG): aroB (A5UG10; by sequence model)
- Halalkalibacterium halodurans (strain ATCC BAA-125 / DSM 18197 / FERM 7344 / JCM 9153 / C-125) (Bacillus halodurans): aroB (Q9KCB6; by sequence model)
- Halorhodospira halophila (strain DSM 244 / SL1) (Ectothiorhodospira halophila (strain DSM 244 / SL1)): aroB (A1WZA9; by sequence model)
- Hamiltonella defensa subsp. Acyrthosiphon pisum (strain 5AT): aroB (C4K6Q9; by sequence model)
- Helicobacter hepaticus (strain ATCC 51449 / 3B1): aroB (Q7VHT1; by sequence model)
- Helicobacter pylori (strain DSM 105292 / G27): aroB (B5ZA49; by sequence model)
- Helicobacter pylori (strain HPAG1): aroB (Q1CUM0; by sequence model)
- Helicobacter pylori (strain J99 / ATCC 700824) (Campylobacter pylori J99): aroB (Q9ZMF2; by sequence model)
- Helicobacter pylori (strain P12): aroB (B6JKL2; by sequence model)
- Helicobacter pylori (strain Shi470): aroB (B2USB4; by sequence model)
- Histophilus somni (strain 129Pt) (Haemophilus somnus): aroB (Q0I432; by sequence model)
- Histophilus somni (strain 2336) (Haemophilus somnus): aroB (B0UTE6; by sequence model)
- Histoplasma mississippiense (Darling's disease fungus): HCAG_06699 (A6R8Q8; by sequence model)
- Hydrogenovibrio crunogenus (strain DSM 25203 / XCL-2) (Thiomicrospira crunogena): aroB (Q31DP9; by sequence model)
- Hyphomonas neptunium (strain ATCC 15444): aroB (Q0C627; by sequence model)
- Idiomarina loihiensis (strain ATCC BAA-735 / DSM 15497 / L2-TR): aroB (Q5QV59; by sequence model)
- Jannaschia sp. (strain CCS1): aroB (Q28PF8; by sequence model)
- Klebsiella pneumoniae subsp. pneumoniae (strain ATCC 700721 / MGH 78578): aroB (A6TF13; by sequence model)
- Klebsiella variicola (strain 342) (Klebsiella pneumoniae): aroB (B5XTU7; by sequence model)
- Kluyveromyces lactis (strain ATCC 8585 / CBS 2359 / DSM 70799 / NBRC 1267 / NRRL Y-1140 / WM37) (Yeast) (Candida sphaerica): ARO1 (Q6CJC4; by sequence model)
- Komagataella phaffii (strain GS115 / ATCC 20864) (Yeast) (Pichia pastoris): ARO1 (C4R4R8; by sequence model)
- Koribacter versatilis (strain Ellin345): aroB (Q1IPF0; by sequence model)
- Laccaria bicolor (strain S238N-H82 / ATCC MYA-4686) (Bicoloured deceiver) (Laccaria laccata var. bicolor): LACBIDRAFT_233717 (B0D6H2; by sequence model)
- Lachancea thermotolerans (strain ATCC 56472 / CBS 6340 / NRRL Y-8284) (Yeast) (Kluyveromyces thermotolerans): ARO1 (C5DN02; by sequence model)
- Lactiplantibacillus plantarum (strain ATCC BAA-793 / NCIMB 8826 / WCFS1) (Lactobacillus plantarum): aroB (Q88XU0; by sequence model)
- Lactococcus lactis subsp. cremoris (strain MG1363): aroB (A2RMH5; by sequence model)
- Lactococcus lactis subsp. cremoris (strain SK11): aroB (Q02XB8; by sequence model)
- Lactococcus lactis subsp. lactis (strain IL1403) (Streptococcus lactis): aroB (Q9CES8; by sequence model)
- Laribacter hongkongensis (strain HLHK9): aroB (C1D4Z4; by sequence model)
- Latilactobacillus sakei subsp. sakei (strain 23K) (Lactobacillus sakei subsp. sakei): aroB (Q38X86; by sequence model)
- Legionella pneumophila (strain Corby): aroB (A5IFX9; by sequence model)
- Legionella pneumophila (strain Lens): aroB (Q5WXX5; by sequence model)
- Legionella pneumophila (strain Paris): aroB (Q5X6H0; by sequence model)
- Legionella pneumophila subsp. pneumophila (strain Philadelphia 1 / ATCC 33152 / DSM 7513): aroB (Q5ZX00; by sequence model)
- Leifsonia xyli subsp. xyli (strain CTCB07): aroB (Q6AF95; by sequence model)
- Leptospira interrogans serogroup Icterohaemorrhagiae serovar Lai (strain 56601): aroB (Q8EXX1; by sequence model)
- Leptospira interrogans serogroup Icterohaemorrhagiae serovar copenhageni (strain Fiocruz L1-130): aroB (Q75FW3; by sequence model)
- Leuconostoc citreum (strain KM20): aroB (B1MYC9; by sequence model)
- Leuconostoc mesenteroides subsp. mesenteroides (strain ATCC 8293 / DSM 20343 / BCRC 11652 / CCM 1803 / JCM 6124 / NCDO 523 / NBRC 100496 / NCIMB 8023 / NCTC 12954 / NRRL B-1118 / 37Y): aroB (Q03X08; by sequence model)
- Listeria innocua serovar 6a (strain ATCC BAA-680 / CLIP 11262): aroB (Q92A81; by sequence model)
- Listeria monocytogenes serotype 4a (strain HCC23): aroB (B8DBZ9; by sequence model)
- Listeria monocytogenes serotype 4b (strain CLIP80459): aroB (C1KWM7; by sequence model)
- Listeria monocytogenes serotype 4b (strain F2365): aroB (Q71Y88; by sequence model)

Enzyme classification: EC 4.2.3.4, 3-dehydroquinate synthase
Gene Ontology function: GO:0003856 3-dehydroquinate synthase activity
Cross-references: EcoCyc 3-DEHYDROQUINATE-SYNTHASE-RXN; MetaCyc 3-DEHYDROQUINATE-SYNTHASE-RXN; M-CSA M0059; KEGG R03083
Rhea entry RHEA:21968. (part 1 of 2)
